Curated chemical-gene interactions, Comparative Toxicogenomics Database
Organism: Homo sapiens

The compound results in decreased expression of mRNA:
- AK1, BNIP3L, VOPP1, EGLN1, EGLN2, EPO, HIF3A, P4HA2, VEGFA (PMID 19502547)
- CALR, DDIT3, HSPA5 (PMID 36396104)
- ATP2A2 (PMID 33511738)

The compound results in increased expression of mRNA:
- ATF3, HMOX1, MT1M (PMID 32661532)
- EGR1, MIF, PGK1 (PMID 19502547)
- CDKN1A, GADD45A (PMID 22627294)
- DBH, LOX (PMID 33034664)
- EPO, VEGFA (PMID 16973622)
- CXCL8 (PMID 29966605)

The compound results in decreased expression of protein:
- CALR, SQSTM1 (PMID 36396104)
- GATA2, GATA3 (PMID 29966605)
- ATP2A2 (PMID 33511738)

The compound results in increased expression of protein:
- BECN1, MAP1LC3A (PMID 36396104)
- HIF1A (PMID 16973622)
- VEGFA (PMID 19502547)

The compound results in increased phosphorylation of protein:
- ATM, H2AX, TP53 (PMID 22627294)

The compound results in decreased secretion of protein:
- DBH, LOX (PMID 33034664)

The compound results in increased oxidation of protein:
- ATOX1 (PMID 33034664)

The compound results in increased secretion of protein:
- CXCL8 (PMID 29966605)

The compound results in decreased hydroxylation of protein:
- HIF1A (PMID 16973622)

The compound results in decreased ubiquitination of protein:
- HIF1A (PMID 16973622)

The compound results in increased activity of protein:
- HIF1A (PMID 19502547)

The compound results in decreased activity of protein:
- HIF1AN (PMID 16973622)

Interactions in context:
- [the compound co-treated with zinc chloride] results in decreased expression of AGO2 mRNA (PMID 22415087)
- [the compound co-treated with zinc chloride] results in decreased expression of AGO2 protein (PMID 22415087)
- 2-(4-morpholinyl)-8-phenyl-4H-1-benzopyran-4-one inhibits the reaction [[the compound co-treated with Copper] results in increased phosphorylation of AKT1 protein] (PMID 16648635)
- [the compound co-treated with Copper] results in increased phosphorylation of AKT1 protein (PMID 16648635)
- 2-(2-amino-3-methoxyphenyl)-4H-1-benzopyran-4-one inhibits the reaction [[the compound binds to Copper] which results in increased degradation of APP protein modified form] (PMID 18346929)
- 2-(4-morpholinyl)-8-phenyl-4H-1-benzopyran-4-one inhibits the reaction [[the compound co-treated with Copper] results in decreased expression of APP protein alternative form] (PMID 16648635)
- 4-((3-bromophenyl)amino)-6,7-dimethoxyquinazoline inhibits the reaction [[the compound binds to Copper] which results in increased degradation of APP protein modified form] (PMID 18346929)
- [the compound binds to Copper] which results in increased degradation of APP protein modified form (PMID 18346929)
- [the compound co-treated with Copper] results in decreased expression of APP protein alternative form (PMID 16648635)
- the compound inhibits the reaction [Copper results in increased secretion of APP protein alternative form] (PMID 16648635)
- the compound inhibits the reaction [Zinc results in increased secretion of APP protein alternative form] (PMID 16648635)
- pyrazolanthrone inhibits the reaction [[the compound co-treated with Copper] results in decreased expression of APP protein alternative form] (PMID 16648635)
- [the compound binds to Copper] which results in decreased expression of AR protein (PMID 17308104)
- 1,2-bis(2-aminophenoxy)ethane N,N,N',N'-tetraacetic acid acetoxymethyl ester inhibits the reaction [the compound results in decreased expression of ATP2A2 mRNA] (PMID 33511738)
- 1,2-bis(2-aminophenoxy)ethane N,N,N',N'-tetraacetic acid acetoxymethyl ester inhibits the reaction [the compound results in decreased expression of ATP2A2 protein] (PMID 33511738)
- Calcium promotes the reaction [the compound results in decreased expression of ATP2A2 mRNA] (PMID 33511738)
- Calcium promotes the reaction [the compound results in decreased expression of ATP2A2 protein] (PMID 33511738)
- the compound inhibits the reaction [Isoflurane results in increased cleavage of and results in increased activity of CASP3 protein] (PMID 17287498)
- COMMD1 gene SNP affects the susceptibility to the compound (PMID 25622337)
- the compound inhibits the reaction [GATA3 protein binds to CXCL8 promoter] (PMID 29966605)
- the compound promotes the reaction [FOS protein binds to CXCL8 promoter] (PMID 29966605)
- the compound promotes the reaction [JUN protein binds to CXCL8 promoter] (PMID 29966605)
- GATA2 protein inhibits the reaction [the compound results in increased expression of CXCL8 mRNA] (PMID 29966605)
- GATA2 protein inhibits the reaction [the compound results in increased secretion of CXCL8 protein] (PMID 29966605)
- GATA3 protein inhibits the reaction [the compound results in increased expression of CXCL8 mRNA] (PMID 29966605)
- GATA3 protein inhibits the reaction [the compound results in increased secretion of CXCL8 protein] (PMID 29966605)
- [the compound co-treated with zinc chloride] results in decreased expression of DCP1B mRNA (PMID 22415087)
- [the compound co-treated with zinc chloride] results in decreased expression of DICER1 protein (PMID 22415087)
- [the compound co-treated with zinc chloride] affects the expression of DROSHA protein (PMID 22415087)
- 4-((3-bromophenyl)amino)-6,7-dimethoxyquinazoline inhibits the reaction [[Copper binds to the compound] which results in increased phosphorylation of EGFR protein] (PMID 18346929)
- [4-((3-bromophenyl)amino)-6,7-dimethoxyquinazoline results in decreased phosphorylation of and results in decreased activity of EGFR protein] inhibits the reaction [[Copper binds to the compound] which results in increased phosphorylation of MAPK1 protein] (PMID 18346929)
- [4-((3-bromophenyl)amino)-6,7-dimethoxyquinazoline results in decreased phosphorylation of and results in decreased activity of EGFR protein] inhibits the reaction [[Copper binds to the compound] which results in increased phosphorylation of MAPK3 protein] (PMID 18346929)
- AG 1879 inhibits the reaction [[the compound binds to Copper] which results in increased phosphorylation of and results in increased activity of EGFR protein] (PMID 18346929)
- [[the compound binds to Copper] which results in increased activity of SRC protein] which results in increased phosphorylation of and results in increased activity of EGFR protein (PMID 18346929)
- [the compound binds to Copper] which results in increased phosphorylation of EGFR protein (PMID 18346929)
- [FN1 protein co-treated with [the compound binds to Copper]] results in increased expression of EGFR protein (PMID 18346929)
- FN1 protein promotes the reaction [[the compound binds to Copper] which results in increased phosphorylation of EGFR protein] (PMID 18346929)
- ITGA2 protein promotes the reaction [[the compound binds to Copper] which results in increased phosphorylation of EGFR protein] (PMID 18346929)
- ITGA5 protein promotes the reaction [[the compound binds to Copper] which results in increased phosphorylation of EGFR protein] (PMID 18346929)
- [the compound co-treated with zinc chloride] results in increased expression of EIF4E mRNA (PMID 22415087)
- [the compound co-treated with zinc chloride] results in increased expression of EIF4E protein (PMID 22415087)
- the compound inhibits the reaction [HIF1AN protein results in increased hydroxylation of HIF1A protein] (PMID 16973622)
- [Zinc co-treated with Copper] inhibits the reaction [the compound results in increased expression of HIF1A protein] (PMID 16973622)
- 2-(2-amino-3-methoxyphenyl)-4H-1-benzopyran-4-one inhibits the reaction [[the compound co-treated with Copper] results in increased phosphorylation of MAPK1 protein] (PMID 16648635)
- 4-((3-bromophenyl)amino)-6,7-dimethoxyquinazoline inhibits the reaction [[the compound binds to Copper] which results in increased phosphorylation of MAPK1 protein] (PMID 18346929)
- AG 1879 inhibits the reaction [[the compound binds to Copper] which results in increased phosphorylation of and results in increased activity of MAPK1 protein] (PMID 18346929)
- [the compound binds to Copper] which results in increased phosphorylation of MAPK1 protein (PMID 18346929)
- [the compound co-treated with Copper] results in increased phosphorylation of MAPK1 protein (PMID 16648635)
- [the compound co-treated with Zinc] results in increased phosphorylation of MAPK1 protein (PMID 16648635)
- 2-(2-amino-3-methoxyphenyl)-4H-1-benzopyran-4-one inhibits the reaction [[the compound binds to Copper] which results in increased phosphorylation of MAPK3 protein] (PMID 18346929)
- 2-(2-amino-3-methoxyphenyl)-4H-1-benzopyran-4-one inhibits the reaction [[the compound co-treated with Copper] results in increased phosphorylation of MAPK3 protein] (PMID 16648635)
- 4-((3-bromophenyl)amino)-6,7-dimethoxyquinazoline inhibits the reaction [[the compound binds to Copper] which results in increased phosphorylation of MAPK3 protein] (PMID 18346929)
- AG 1879 inhibits the reaction [[the compound binds to Copper] which results in increased phosphorylation of and results in increased activity of MAPK3 protein] (PMID 18346929)
- [the compound binds to Copper] which results in increased phosphorylation of MAPK3 protein (PMID 18346929)
- [the compound co-treated with Copper] results in increased phosphorylation of MAPK3 protein (PMID 16648635)
- [the compound co-treated with Zinc] results in increased phosphorylation of MAPK3 protein (PMID 16648635)
- [the compound co-treated with Copper] results in increased phosphorylation of MAPK8 protein (PMID 16648635)
- [the compound co-treated with Zinc] results in increased phosphorylation of MAPK8 protein (PMID 16648635)
- pyrazolanthrone inhibits the reaction [[the compound co-treated with Copper] results in increased phosphorylation of MAPK8 protein] (PMID 16648635)
- [the compound co-treated with zinc chloride] results in decreased expression of MIR130A mRNA (PMID 22415087)
- [the compound co-treated with zinc chloride] results in decreased expression of MIR15A mRNA (PMID 22415087)
- [the compound co-treated with zinc chloride] results in decreased expression of MIR223 mRNA (PMID 22415087)
- [the compound co-treated with zinc chloride] results in decreased expression of MIR29A mRNA (PMID 22415087)
- [the compound co-treated with Copper] results in increased expression of and results in increased activity of MMP2 protein (PMID 16648635)
- [the compound co-treated with Copper] results in increased expression of and results in increased activity of MMP3 protein (PMID 16648635)
- the compound inhibits the reaction [NGF protein results in increased phosphorylation of NTRK1 protein] (PMID 25758465)
- trichostatin A inhibits the reaction [the compound inhibits the reaction [NGF protein results in increased phosphorylation of NTRK1 protein]] (PMID 25758465)
- [the compound binds to Copper] which results in increased phosphorylation of and results in increased activity of SRC protein (PMID 18346929)
- the compound inhibits the reaction [SULT1A3 protein results in increased sulfation of Dopamine] (PMID 21820498)
- SULT1A3 protein results in increased sulfation of the compound (PMID 21820498)
- 2-morpholin-4-yl-6-thianthren-1-yl-pyran-4-one inhibits the reaction [the compound results in increased phosphorylation of TP53 protein] (PMID 22627294)
- the compound affects the splicing of and results in decreased expression of XBP1 mRNA alternative form (PMID 36396104)

Effects on cell and tissue processes:
- the compound affects apoptotic process, in Blood, Cell Line, Tumor (PMID 24781711)
- the compound results in increased autophagy (PMID 36396104)
- the compound results in decreased cell population proliferation, in MCF-7 Cells (PMID 24781711)
- the compound results in decreased cell population proliferation, in Prostate, Cell Line, Tumor (PMID 24781711)
- the compound results in decreased cell population proliferation, in Bone and Bones, Cell Line, Tumor (PMID 24781711)
- the compound results in decreased cell population proliferation, in Blood, Cell Line, Tumor (PMID 24781711)
- the compound results in decreased cell population proliferation, in Jurkat Cells (PMID 24781711)
- 1,2-bis(2-aminophenoxy)ethane N,N,N',N'-tetraacetic acid acetoxymethyl ester inhibits the reaction [[the compound affects cellular calcium ion homeostasis] which results in increased abundance of Calcium], in Hep G2 Cells, Intracellular Space (PMID 33511738)
- the compound affects cellular calcium ion homeostasis, in Neurons, Cell Line, Tumor (PMID 33511738)
- the compound affects cellular calcium ion homeostasis, in HCT116 Cells, Intracellular Space (PMID 33511738)
- the compound affects cellular calcium ion homeostasis, in Hep G2 Cells, Intracellular Space (PMID 33511738)
- [the compound affects cellular calcium ion homeostasis] which results in increased abundance of Calcium, in HCT116 Cells, Intracellular Space (PMID 33511738)
- [the compound affects cellular calcium ion homeostasis] which results in increased abundance of Calcium, in Hep G2 Cells, Intracellular Space (PMID 33511738)
- the compound results in decreased cellular metabolic process, in Neurons, Cell Line, Tumor, Adrenergic Neurons (PMID 33034664)
- the compound results in decreased cellular metabolic process, in Neurons, Cell Line, Tumor (PMID 33511738)
- the compound results in decreased cellular metabolic process, in HCT116 Cells (PMID 33511738)
- the compound results in decreased cellular metabolic process, in Hep G2 Cells (PMID 33511738)
- the compound results in decreased cellular metabolic process, in HeLa Cells (PMID 33511738)
- the compound results in decreased cellular metabolic process, in Liver, Cell Line, Tumor (PMID 33511738)
- the compound results in decreased cellular metabolic process, in Liver, Cell Line (PMID 33511738)
- the compound affects cellular zinc ion homeostasis, in Neurons, Cell Line, Tumor, Intracellular Space (PMID 33034664)
- the compound affects cellular zinc ion homeostasis, in MCF-7 Cells (PMID 32661532)
- the compound results in increased copper ion homeostasis, in Neurons, Cell Line, Tumor, Intracellular Space (PMID 33034664)
- [the compound affects mitotic cell cycle process] which results in decreased G0 to G1 transition, in Neurons, Cell Line, Tumor (PMID 33511738)
- 1,2-bis(2-aminophenoxy)ethane N,N,N',N'-tetraacetic acid acetoxymethyl ester inhibits the reaction [[the compound affects mitotic cell cycle process] which results in increased mitotic S phase], in Hep G2 Cells (PMID 33511738)
- the compound affects mitotic cell cycle process, in Neurons, Cell Line, Tumor (PMID 33511738)
- the compound affects mitotic cell cycle process, in Hep G2 Cells (PMID 33511738)
- [the compound affects mitotic cell cycle process] which results in increased mitotic S phase, in Neurons, Cell Line, Tumor (PMID 33511738)
- [the compound affects mitotic cell cycle process] which results in increased mitotic S phase, in Hep G2 Cells (PMID 33511738)
- the compound affects norepinephrine metabolic process, in Neurons, Cell Line, Tumor, Intracellular Space (PMID 33034664)
- [the compound affects norepinephrine metabolic process] which results in decreased abundance of Norepinephrine, in Neurons, Cell Line, Tumor, Intracellular Space (PMID 33034664)
- the compound inhibits the reaction [Hydrogen Peroxide results in increased positive regulation of cell death], in Neural Stem Cells, Cell Line, Tumor, Mitochondria (PMID 30229906)
- the compound results in decreased protein ubiquitination, in Brain, Cell Line, Tumor (PMID 16973622)
- the compound results in decreased protein ubiquitination, in Hep G2 Cells (PMID 16973622)
- the compound affects reactive oxygen species metabolic process, in MCF-7 Cells (PMID 32661532)
- [the compound affects reactive oxygen species metabolic process] which results in increased abundance of Reactive Oxygen Species, in MCF-7 Cells (PMID 32661532)
- the compound affects regulation of cell cycle (PMID 36396104)

Compound: Clioquinol (MeSH D007464)
